Regulon: NrdR regulon
Species: Caulobacter sp. K31
Database: RegPrecise 3
Biological process: Deoxyribonucleotide biosynthesis
Effector: Deoxyribonucleotides
Regulator family: NrdR
Regulator locus tag: Caul_3046
Regulog: NrdR - Caulobacterales
Regulator type: Transcription factor
Regulation mode: repressor
Size: 3 genes in 3 operons
Method: comparative genomics reconstruction; positions are relative to the first gene's start codon

Regulated operons:
Operon nrdA
  Site: CCACAAGATGTAGCGG at -94 (score 5.7)
  nrdA (Caul_4661): Ribonucleotide reductase of class Ia (aerobic), alpha subunit (EC 1.17.4.1)
Operon nrdB
  Sites: CCACAACATGTTGTGT at -118 (score 5.7); CCACTAGATGCGGCCG at -87 (score 3.7)
  nrdB (Caul_4709): Ribonucleotide reductase of class Ia (aerobic), beta subunit (EC 1.17.4.1)
Operon nrdJ
  Sites: CTTCAACATCTTGTGG at -118 (score 5.6); ACCCCACATCTATTGA at -86 (score 3.6)
  nrdJ (Caul_2560): Ribonucleotide reductase of class II (coenzyme B12-dependent) (EC 1.17.4.1)
